ADP-ribose glycohydrolase OARD1 (gene OARD1, UniProt Q9Y530, HMDBP12411); also called O-acetyl-ADP-ribose deacetylase 1, Terminal ADP-ribose protein glycohydrolase 1, [Protein ADP-ribosylglutamate] hydrolase OARD1

Organism: Homo sapiens
EC: 3.5.1.-, 3.2.2.-
Specific function: ADP-ribose glycohydrolase that hydrolyzes ADP-ribose and acts on different substrates, such as proteins ADP-ribosylated on glutamate and O-acetyl-ADP-D-ribose (PubMed:23481255, PubMed:23474714, PubMed:21849506). Specifically acts as a glutamate mono-ADP-ribosylhydrolase by mediating the removal of mono-ADP-ribose attached to glutamate residues on proteins (PubMed:23481255, PubMed:23474714). Does not act on poly-ADP-ribosylated proteins: the poly-ADP-ribose chain of poly-ADP-ribosylated glutamate residues must by hydrolyzed into mono-ADP-ribosylated glutamate by PARG to become a substrate for OARD1 (PubMed:23481255). Deacetylates O-acetyl-ADP ribose, a signaling molecule generated by the deacetylation of acetylated lysine residues in histones and other proteins (PubMed:21849506). Catalyzes the deacylation of O-acetyl-ADP-ribose, O-propionyl-ADP-ribose and O-butyryl-ADP-ribose, yielding ADP-ribose plus acetate, propionate and butyrate, respectively (PubMed:21849506).
Domains: A1pp; (PF01661)

Gene Ontology
Biological process: protein de-ADP-ribosylation; response to DNA damage stimulus; purine nucleoside metabolic process; peptidyl-glutamate ADP-deribosylation
Cellular component: nucleolus; nucleoplasm; site of DNA damage
Molecular function: purine nucleoside binding; ADP-ribosylglutamate hydrolase activity; O-acetyl-ADP-ribose deacetylase activity

References
PMID 14574404, PMID 14702039, PMID 15489334, PMID 22814378, PMID 23186163, PMID 21269460, PMID 23474714, PMID 21406692, PMID 22223895, PMID 29712969, PMID 21849506, PMID 23481255